Molecular mechanisms of suppressor of fused in regulating the hedgehog signalling pathway
Molecular mechanisms of suppressor of fused in regulating the hedgehog signalling pathway. Dengliang Huang, et al. Oncol Lett. 2018 May;15(5):6077-6086. PMC5920380

Regulation of GLI by Sufu in the Hh signalling pathway. (A) When the Hh pathway is quiescent without an Hh ligand, the GLI proteins are suppressed by Sufu through multiple mechanisms. In the cytoplasm, Sufu impedes importin β1-mediated nuclear transport of GLI1, while nuclear Sufu promotes CRM1-mediated GLI1 export from the nucleus. In addition to impacting the nucleus-cytoplasm shuttle of GLI2 and GLI3, binding of Sufu to GLI2 and GLI3 facilitates the SCF (Slimb/β-TrCP) ubiquitin ligase-mediated partial degradation of GLI2 and GLI3 following sequential phosphorylation by PKA, GSK3β and CK1. The partially degraded GLI2 and GLI3 are transported into the nucleus to function as transcription repressors (GLI2R, GLI3R), and Sufu can also recruit co-repressor, such as SAP18-mSin3-HDAC and p66β to suppress GLI activity in the nucleus, which can be reversed by Hh signalling. Meanwhile, Sufu binding can preserve a pool of full-length GLI2 and GLI3 by blocking their Cul3-HIB/SPOP ubiquitin ligase-mediated complete degradation. (B) Following Smo activation by Hh ligand binding to Ptc1, the suppressive cytoplasmic complex containing Sufu, GLI2/3, Kif7 and other proteins is recruited to the primary cilium tip, where dissociation of the complex releases the preserved full-length GLI2 and GLI3, while Sufu is destabilized. Without suppression by Sufu, the full-length GLI2 and GLI3 can function as potential transcription activators; however, they are susceptible to complete Cul3-HIB/SPOP-promoted degradation. Thus, the transcription activators CLI2/3 are labile and cannot continuously activate gene transcription in the absence of Hh signalling, and CLI1 is also transported into the nucleus accompanied with Sufu to stabilize it. In the nucleus, destabilization of Sufu, such as SCF (Fbxl17) uibiquitin ligase-mediated degradation of Sufu, results in dissociation of the SAP18-mSin3-HDAC-containing suppressive complex. GLI, glioma-associated oncogene homologue; Sufu, suppressor of fused; Hh, hedgehog; Fbxl17, F-box and leucine-rich repeat protein 17; Smo, smoothened.

Possible Homo sapiens genes, matched automatically to the figure's text: PRKAR1B, CSNK1A1, XPO1, GLI2, PRKAR2A, PRKACA, PRKACB, SUFU, KIF7, PRKACG, PRKAR1A, GLI1, GLI3, BTRC, SMO, SPOP, PTCH1, KITLG, PRKAR2B
